Possible Homo sapiens genes, matched automatically to the figure's text: IL17A, CYP2B6, PPARA, PPARD, PPARG, DYNC1H1, DYNC1I1, DYNC1I2, DYNC1LI1, DYNC1LI2, DYNLL1, DYNLL2, DYNLRB1, DYNLRB2, DYNLT1, DYNLT3, DYNC2H1, DYNC2LI1, DYNLT2B, DYNC2I1, DYNC2I2, DNAI7, DNAH1, DNAH10, DNAH12, DNAH14, DNAH2, DNAH3, DNAH6, DNAH7, DNAI3, DNAI4, DNAH11, DNAH17, DNAH5, DNAH8, DNAH9, DNAI1, DNAI2, DNAL1, DNAL4, DYNLT2, HADHA, LGALS1, PIAS1, TMEM132A, AKR1A1, ARMC9

Caption: Enrichment map to visualize function modules in GSE142083. (A, B) are from KEGG where (A) represents upregulated genes and (B) downregulated genes; and (C, D) from GO where (C) represents upregulated genes and (D) downregulated genes. The description of dots is identical to that of .
Paper: IL-17 signaling pathway plays a key role in laryngeal squamous cell carcinoma with ethnic specificity. Li Qi, et al. Am J Cancer Res. 2021;11(6):2684-2695. PMC8263688, F3
Pathway figure: IL-17 signaling pathway plays a key role in laryngeal squamous cell carcinoma with ethnic specificity
